Candidate Homo sapiens genes, from OCR of the figure and alias matching: SMAD2, SMAD3, SMURF2, SMAD4, SMAD7, SKI

Paper: PMC6014344
Pathway figure: TGFB/Smad classic pathway
